Valine, leucine, and isoleucine metabolism in Plasmodium falciparum 3D7
Subsystem of iAM_Pf480, a genome-scale metabolic model of Plasmodium falciparum 3D7. It holds 7 reactions and 6 genes.
The model file names no subsystems; reactions are grouped by the subsystem or pathway that their identifiers have in BiGG, VMH, KEGG or MetaCyc, so a group may be only a fragment of its pathway.

1. 3-hydroxyisobutyryl-CoA hydrolase (3HBCOAHL), EC 3.1.2.4
   (S)-3-Hydroxyisobutyryl-CoA + H2O => 3-Hydroxy-2-methylpropanoate + Coenzyme A + H+  (cytosol)
   Genes: PF3D7_1240000

2. 2-oxoisovalerate dehydrogenase (acylating; 4-methyl-2-oxopentaoate), mitochondrial (OIVD1m), EC 1.2.1.25
   4-Methyl-2-oxopentanoate + Coenzyme A + Nicotinamide adenine dinucleotide <=> CO2 + Isovaleryl-CoA + Nicotinamide adenine dinucleotide - reduced  (mitochondria)
   Genes: BCKDHB and LPD1 and BCKDH-E2 and BCKDHA

3. 2-oxoisovalerate dehydrogenase (acylating; 3-methyl-2-oxobutanoate), mitochondrial (OIVD2m), EC 1.2.1.25
   3-Methyl-2-oxobutanoate + Coenzyme A + Nicotinamide adenine dinucleotide <=> CO2 + Isobutyryl-CoA + Nicotinamide adenine dinucleotide - reduced  (mitochondria)
   Genes: BCKDHB and LPD1 and BCKDH-E2 and BCKDHA

4. 2-oxoisovalerate dehydrogenase (acylating; 3-methyl-2-oxopentanoate), mitochondrial (OIVD3m), EC 1.2.1.25
   (S)-3-Methyl-2-oxopentanoate + Coenzyme A + Nicotinamide adenine dinucleotide <=> 2-Methylbutanoyl-CoA + CO2 + Nicotinamide adenine dinucleotide - reduced  (mitochondria)
   Genes: BCKDHB and LPD1 and BCKDH-E2 and BCKDHA

5. Isoleucine transaminase (ILETA), EC 2.6.1.42
   2-Oxoglutarate + L-Isoleucine <=> (S)-3-Methyl-2-oxopentanoate + L-Glutamate  (cytosol)
   Genes: ADCL

6. Leucine transaminase (LEUTA), EC 2.6.1.42, 2.6.1.6, 2.6.1.67
   2-Oxoglutarate + L-Leucine <=> 4-Methyl-2-oxopentanoate + L-Glutamate  (cytosol)
   Genes: ADCL

7. Valine transaminase (VALTA), EC 2.6.1.42, 2.6.1.6
   2-Oxoglutarate + L-Valine <=> 3-Methyl-2-oxobutanoate + L-Glutamate  (cytosol)
   Genes: ADCL

Genes: PF3D7_1240000, BCKDHB, LPD1, BCKDH-E2, BCKDHA, ADCL